Reaction: diphosphate + H(+) + AMP + 1D-myo-inositol 2-(L-cysteinylamino)-2-deoxy-alpha-D-glucopyranoside = ATP + 1D-myo-inositol 2-amino-2-deoxy-alpha-D-glucopyranoside + L-cysteine
Mass and charge balanced.
Compounds:
- diphosphate (MNXM11; chebi:33019), HO7P2, charge -3, SMILES [H]OP(=O)([O-])OP(=O)([O-])[O-]
- H(+) (MNXM1; mnx:PROTON), H, charge 1, SMILES [H+]
- AMP (MNXM728294; chebi:456215), C10H12N5O7P, charge -2, SMILES NC1=NC=NC2=C1N=CN2[C@@H]1O[C@H](COP(=O)([O-])[O-])[C@@H](O)[C@H]1O
- 1D-myo-inositol 2-(L-cysteinylamino)-2-deoxy-alpha-D-glucopyranoside (MNXM731586; chebi:58887), C15H29N2O11S, charge 1, SMILES [NH3+][C@@H](CS)C(=O)N[C@H]1[C@@H](O[C@@H]2[C@H](O)[C@H](O)[C@@H](O)[C@H](O)[C@H]2O)O[C@H](CO)[C@@H](O)[C@@H]1O
- ATP (MNXM3; chebi:30616), C10H12N5O13P3, charge -4, SMILES NC1=NC=NC2=C1N=CN2[C@@H]1O[C@H](COP(=O)([O-])OP(=O)([O-])OP(=O)([O-])[O-])[C@@H](O)[C@H]1O
- 1D-myo-inositol 2-amino-2-deoxy-alpha-D-glucopyranoside (MNXM727586; chebi:58886), C12H24NO10, charge 1, SMILES [NH3+][C@H]1[C@@H](O[C@@H]2[C@H](O)[C@H](O)[C@@H](O)[C@H](O)[C@H]2O)O[C@H](CO)[C@@H](O)[C@@H]1O
- L-cysteine (MNXM738068; chebi:35235), C3H7NO2S, charge 0, SMILES [NH3+][C@@H](CS)C(=O)[O-]

The same reaction in each source database:
- BiGG: AMP C10H12N5O7P + 2 H+ + Diphosphate + Cys-1D-myo-inositol 2-deoxy-D-glucopyranoside = ATP C10H12N5O13P3 + L-Cysteine + 1D-myo-inositol 2-deoxy-D-glucopyranoside
- KEGG: 1-O-(2-Amino-2-deoxy-alpha-D-glucopyranosyl)-1D-myo-inositol + L-Cysteine + ATP <=> 1-O-[2-(L-Cysteinamido)-2-deoxy-alpha-D-glucopyranosyl]-1D-myo-inositol + AMP + Diphosphate
- MetaCyc: 1-(2-amino-2-deoxy-alpha-D-glucopyranosyl)-1D-myo-inositol + L-cysteine + ATP => H+ + deacetylmycothiol + AMP + diphosphate
- Rhea: 1D-myo-inositol 2-amino-2-deoxy-alpha-D-glucopyranoside + L-cysteine + ATP = 1D-myo-inositol 2-(L-cysteinylamino)-2-deoxy-alpha-D-glucopyranoside + AMP + diphosphate + H(+)
- ModelSEED: ATP + L-Cysteine + 1-O-(2-Amino-2-deoxy-alpha-D-glucopyranosyl)-1D-myo-inositol = PPi + AMP + 2 H+ + 1-O-[2-(L-Cysteinamido)-2-deoxy-alpha-D-glucopyranosyl]-1D-myo-inositol

Names: Cys-1D-myo-inositol 2-deoxy-D-glucopyranoside synthase; L-cysteine:1-O-(2-amino-2-deoxy-alpha-D-glucopyranosyl)-1D-myo-inositol ligase (AMP-forming); Cys:GlcN-Ins ligase; L-cysteine:1D-myo-inositol 2-amino-2-deoxy-alpha-D-glucopyranoside ligase; MshC; MshC ligase; R09591; mycothiol ligase
EC numbers: 6.3.1.13 (L-cysteine:1D-myo-inositol 2-amino-2-deoxy-alpha-D-glucopyranoside ligase)
Source identifiers: BiGG CIGAMS, KEGG R09591, MetaCyc RXN1G-121, Rhea 26176, ModelSEED rxn16434
MetaNetX MNXR150576
